# Azithromycin Action Pathway (New) (SMP0125059, PW126592)

Organism: Homo sapiens
Category: Drug Action

## Summary
Azithromycin is a macrolide antibiotic used to treat a variety of bacterial infections. It is a broad-spectrum macrolide antibiotic with a long half-life and a high degree of tissue penetration. It is primarily used for the treatment of respiratory, enteric and genitourinary infections and may be used instead of other macrolides for some sexually transmitted and enteric infections. Like other macrolide antimicrobials, azithromycin binds to the 23S portion of the 50S bacterial ribosomal subunit. It inhibits bacterial protein synthesis by preventing the transit of aminoacyl-tRNA and the growing protein through the ribosome. Inhibition of protein synthesis kills the bacteria since essential proteins required for the bacteria to survive are not being produced.

## Compounds and other labels in the diagram
aminoacyl-tRNA; Azithromycin; Azythromycin; Protein

## References
PMID 32491698, PMID 12183262, PMID 15128458, PMID 16464889, PMID 22644032